MNXR158541: Prostaglandin-Endoperoxide Synthase

Reaction: H(+) + (5Z,8Z,11Z,14Z,17Z)-eicosapentaenoate + O2 + NADPH = NADP(+) + (18R)-hydroxy-(5Z,8Z,11Z,14Z,16E)-eicosapentaenoate + H2O
Mass and charge balanced.
Compounds:
- H(+) (MNXM1; mnx:PROTON), H, charge 1, SMILES [H+]
- (5Z,8Z,11Z,14Z,17Z)-eicosapentaenoate (MNXM727959; chebi:58562), C20H29O2, charge -1, SMILES CC/C=C\C/C=C\C/C=C\C/C=C\C/C=C\CCCC(=O)[O-]
- O2 (MNXM735438; chebi:15379), O2, charge 0, SMILES O=O
- NADPH (MNXM738702; chebi:57783), C21H26N7O17P3, charge -4, SMILES NC(=O)C1=CN([C@@H]2O[C@H](COP(=O)([O-])OP(=O)([O-])OC[C@H]3O[C@@H](N4C=NC5=C4N=CN=C5N)[C@H](OP(=O)([O-])[O-])[C@@H]3O)[C@@H](O)[C@H]2O)C=CC1
- NADP(+) (MNXM5; chebi:58349), C21H25N7O17P3, charge -3, SMILES NC(=O)C1=CC=C[N+]([C@@H]2O[C@H](COP(=O)([O-])OP(=O)([O-])OC[C@H]3O[C@@H](N4C=NC5=C4N=CN=C5N)[C@H](OP(=O)([O-])[O-])[C@@H]3O)[C@@H](O)[C@H]2O)=C1
- (18R)-hydroxy-(5Z,8Z,11Z,14Z,16E)-eicosapentaenoate (MNXM730433; chebi:90818), C20H29O3, charge -1, SMILES CC[C@@H](O)/C=C/C=C\C/C=C\C/C=C\C/C=C\CCCC(=O)[O-]
- H2O (WATER; mnx:WATER), H2O, charge 0, SMILES [H]O[H]

The same reaction in each source database:
- BiGG HMR_2585 (Prostaglandin-Endoperoxide Synthase): H2O H2O + Nicotinamide adenine dinucleotide phosphate + 18R-HEPE = H+ + Nicotinamide adenine dinucleotide phosphate - reduced + O2 O2 + Timnodonic acid C20:5, n-3
- VMH HMR_2585: O2 + h + Nicotinamide adenine dinucleotide phosphate - reduced + timnodonic acid C20:5, n-3 => Water + Nicotinamide adenine dinucleotide phosphate + 18R-HEPE
